MNXR172726: reaction in the MetaNetX namespace

Reaction: Protein-DNA complex (MNXM1100130) = PadR family transcriptional regulator (MNXM1100131) + Double-stranded DNA (MNXM744114)
Not balanced or not checked.
Compounds:
- Protein-DNA complex (MNXM1100130; sabiorkM:30865)
- PadR family transcriptional regulator (MNXM1100131; sabiorkM:30866)
- Double-stranded DNA (MNXM744114; sabiorkM:5092), C30H50O26P4*6, charge 0, SMILES [*]C1CC(O)C(COP(=O)(O)OC2CC([*])OC2COP(=O)(O)OC2CC([*])OC2CO)O1.[*]C1CC(O)C(COP(=O)(O)OC2CC([*])OC2COP(=O)(O)OC2CC([*])OC2CO)O1

The same reaction in each source database:
- SABIO-RK 14919: Double-stranded DNA + PadR family transcriptional regulator = Protein-DNA complex
